Type: protein
Organism: Homo sapiens

Targets:
- [this protein] up-regulates the activity of GNA13 by binding. PMID 35302493
- [this protein] up-regulates the activity of GNA15 by binding. PMID 37742189, PMID 35302493
- [this protein] up-regulates the activity of GNAI1 by binding. PMID 35302493
- [this protein] up-regulates the activity of GNAI2 by binding. PMID 35302493
- [this protein] up-regulates the activity of GNAO1 by binding. PMID 37742189, PMID 35302493
- [this protein] up-regulates the activity of GNAS by binding. PMID 35065096, PMID 37742189, PMID 35302493

Regulator: GLP1R
Identifier: P43220
Protein name: Glucagon-like peptide 1 receptor